Enzyme: EPHA8 (EPH receptor A8)
Organism: Homo sapiens
Source: iPTMnet

Substrates (phosphorylation sites) (1):
- EPHA8 (EPH receptor A8): Y616 (HPRD); Y839 (HPRD); Y616 (neXtProt); Y839 (neXtProt); Y616 (SIGNOR); Y839 (SIGNOR); PMID 10498895
